Signaling by Interleukins

Organism: Homo sapiens
Source: Reactome R-HSA-449147; GO: cytokine-mediated signaling pathway (GO:0019221)

Interleukins are low molecular weight proteins that bind to cell surface receptors and act in an autocrine and/or paracrine fashion. They were first identified as factors produced by leukocytes but are now known to be produced by many other cells throughout the body. They have pleiotropic effects on cells which bind them, impacting processes such as tissue growth and repair, hematopoietic homeostasis, and multiple levels of the host defense against pathogens where they are an essential part of the immune system.
References, PMID: 19302047, 27577879, 12445398

Parent pathway: Cytokine Signaling in Immune system
Child pathways:
- Interleukin-12 family signaling
- Interleukin-4 and Interleukin-13 signaling
- Interleukin-2 family signaling
- Interleukin-1 family signaling
- Interleukin-6 family signaling
- Interleukin-20 family signaling
- Other interleukin signaling
- Interleukin-17 signaling
- Interleukin-3, Interleukin-5 and GM-CSF signaling
- Interleukin-7 signaling
- Interleukin-10 signaling

Participating genes (sub-pathways included) (456): 6881, 6972, 7999, 9093, 9704, ADAMTSL4-AS1, ADRM1, AGER, AIP, AKT1, ALOX15, ALOX5, ALPK1, ANXA1, ANXA2, APP, ARF1, ATF1, ATF2, BATF, BCL2, BCL2L1, BCL6, BIRC5, BLNK, BOLA2, BRWD1, BTRC, CA1, CANX, CAPZA1, CASP1, CASP3, CASP8, CBL, CCL11, CCL19, CCL2, CCL20, CCL22, CCL3, CCL3L1, CCL3L3, CCL4, CCL5, CCND1, CCR1, CCR2, CCR5, CD36, CD4, CD80, CD86, CDC42, CDKN1A, CEBPD, CFL1, CHUK, CISH, CLCF1, CNN2, CNTF, CNTFR, COL1A2, CREB1, CRK, CRKL, CRLF1, CRLF2, CSF1, CSF1R, CSF2, CSF2RA, CSF2RB, CSF3, CSF3R, CTF1, CTSG, CUL1, CXCL1, CXCL10, CXCL2, CXCL8, DUSP3, DUSP4, DUSP6, DUSP7, EBI3, ELK1, F13A1, FASLG, FBXW11, FCER2, FGF2, FN1, FOS, FOXO1, FOXO3, FPR1, FSCN1, FYN, GAB2, GATA3, GRB2, GSDMD, GSTA2, GSTO1, H3C1, H3C15, HAVCR2, HCK, HGF, HIF1A, HMGB1, HMOX1, HNRNPA2B1, HNRNPDL, HNRNPF, HSP90AA1, HSP90B1, HSPA8, HSPA9, ICAM1, IFNG, IFNL1, IFNL2, IFNL3, IFNLR1, IGHE, IGHG1, IGHG4, IKBIP, IKBKB, IKBKG, IL10, IL10RA, IL10RB, IL11, IL11RA, IL12A, IL12B, IL12RB1, IL12RB2, IL13, IL13RA1, IL13RA2, IL15, IL15RA, IL16, IL17A, IL17C, IL17F, IL17RA, IL17RB, IL17RC, IL17RE, IL18, IL18BP, IL18R1, IL18RAP, IL19, IL1A, IL1B, IL1R1, IL1R2, IL1RAP, IL1RAPL1, IL1RN, IL2, IL20, IL20RA, IL20RB, IL21, IL21R, IL22, IL22RA1, IL22RA2, IL23A, IL23R, IL24, IL25, IL26, IL27, IL27RA, IL2RA, IL2RB, IL2RG, IL3, IL31, IL31RA, IL32, IL33, IL33R, IL34, IL36A, IL36B, IL36G, IL36R, IL36RN, IL37, IL38, IL3RA, IL4, IL4R, IL5, IL5RA, IL6, IL6R, IL6ST, IL7, IL7R, IL9, IL9R, INPP5D, INPPL1, IRAK1, IRAK2, IRAK3, IRAK4, IRF4, IRS1, IRS2, ITGAM, ITGAX, ITGB1, ITGB2, JAK1, JAK2, JAK3, JUN, JUNB, LAMA5, LBP, LCK, LCN2, LCP1, LGALS9, LIF, LIFR, LMNB1, LRRC14, LYN, MAOA, MAP2K1, MAP2K3, MAP2K4, MAP2K6, MAP2K7, MAP3K3, MAP3K7, MAP3K8, MAPK1, MAPK10, MAPK11, MAPK14, MAPK3, MAPK7, MAPK8, MAPK9, MAPKAPK2, MAPKAPK3, MCL1, MEF2A, MEF2C, MIF, MMP1, MMP2, MMP3, MMP9, MSN, MTAP, MUC1, MYC, MYD88, N4BP1, NANOG, NDN, NFKB1, NFKB2, NFKBIA, NFKBIB, NKIRAS1, NKIRAS2, NLRC5, NLRX1, NOD1, NOD2, NOS2, OPRD1, OPRM1, OSM, OSMR, P4HB, PAK2, PDCD4, PELI1, PELI2, PELI3, PIK3CA, PIK3CB, PIK3CD, PIK3R1, PIK3R2, PIK3R3, PIM1, PITPNA, POMC, POU2F1, PPIA, PPP2CA, PPP2CB, PPP2R1A, PPP2R1B, PPP2R5D, PRKACA, PRTN3, PSMA1, PSMA2, PSMA3, PSMA4, PSMA5, PSMA6, PSMA7, PSMB1, PSMB2, PSMB3, PSMB4, PSMB5, PSMB6, PSMB7, PSMC1, PSMC2, PSMC3, PSMC4, PSMC5, PSMC6, PSMD1, PSMD11, PSMD12, PSMD13, PSMD14, PSMD2, PSMD3, PSMD6, PSMD7, PSMD8, PSME2, PTAFR, PTGS2, PTK2B, PTPN11, PTPN12, PTPN13, PTPN14, PTPN18, PTPN2, PTPN20, PTPN23, PTPN4, PTPN5, PTPN6, PTPN7, PTPN9, PTPRZ1, RAG1, RAG2, RALA, RAP1B, RAPGEF1, RBX1, RELA, RHOU, RIPK2, RORA, RORC, RPLP0, RPS27A, RPS6KA1, RPS6KA2, RPS6KA3, RPS6KA5, S100A12, S100B, S1PR1, SAA1, SDC1, SEM1, SERPINB2, SHC1, SIGIRR, SKP1, SMAD3, SMARCA4, SNAP25, SNRPA1, SOCS1, SOCS2, SOCS3, SOCS5, SOD1, SOD2, SOS1, SOS2, SOX2, SQSTM1, STAT1, STAT2, STAT3, STAT4, STAT5A, STAT5B, STAT6, STX1A, STX3, STX4, STXBP2, SYK, TAB1, TAB2, TAB3, TALDO1, TBK1, TCP1, TEC, TGFB1, TIFA, TIMP1, TNF, TNFRSF1A, TNFRSF1B, TNIP2, TOLLIP, TP53, TRAF2, TRAF6, TSLP, TWIST1, TXLNA, TYK2, UBA52, UBB, UBC, UBE2N, UBE2V1, USP14, USP18, VAMP2, VAMP7, VAV1, VCAM1, VEGFA, VIM, VRK3, YES1, YWHAZ, ZEB1
Severe acute respiratory syndrome coronavirus 2 genes: 8, N